Reaction class: C1c-C6a:P1b+*-*+O6a:C1b+O1a-C1b+O6a
KEGG reaction class RC03261 (atom-type changes at the reaction centre, the different atoms and the matched atoms)

[Substrate-product pairs]
  Glycine / (2-Amino-1-hydroxyethyl)phosphonate

[Reactions]
  (2-Amino-1-hydroxyethyl)phosphonate + Oxygen <=> Glycine + Orthophosphate (R10722)

[Pathways]
  Phosphonate and phosphinate metabolism (rn00440)
  Metabolic pathways (rn01100)

[Orthologs]
  (hydroxymethyl)phosphonate/2-amino-1-hydroxyethylphosphonate dioxygenase [EC:1.13.11.89 1.13.11.78] (K05915)
  2-amino-1-hydroxyethylphosphonate dioxygenase (glycine-forming) [EC:1.13.11.78] (K21196)
